# Caffeic acid 3-glucoside
KEGG compound C10431

Properties
* Formula: C15H18O9
* Exact mass: 342.0951
* Mol weight: 342.30

Cross-references
* CAS: 24959-81-7
* PubChem: 12616
* KNApSAcK: C00002716
* NIKKAJI: J391.847E
